GMP salvage 2a, from adenosine (Mouse)
GO-CAM causal activity model. Organism: Mus musculus.
Sourced from: R-HSA-73817 and R-HSA-74217

Steps, upstream to downstream:
1. adenosine deaminase activity, enabled by Ada [direct assay: PMID 718989]
   part of: GMP salvage [PMID 718989]
   provides input for step 2 (Pnp purine-nucleoside phosphorylase activity)

2. purine-nucleoside phosphorylase activity, enabled by Pnp [direct assay: PMID 819300]
   part of: GMP salvage
   provides input for step 3 (Hprt1 hypoxanthine phosphoribosyltransferase activity) [mutant phenotype: PMID 718989]

3. hypoxanthine phosphoribosyltransferase activity, enabled by Hprt1 [mutant phenotype: PMID 718989]
   part of: GMP salvage [PMID 718989]
   provides input for step 5 (Impdh1 IMP dehydrogenase activity) [direct assay, mutant phenotype: PMID 31838626, PMID 718989]; step 4 (Impdh2 IMP dehydrogenase activity) [mutant phenotype: PMID 12944494, PMID 718989]

4. IMP dehydrogenase activity, enabled by Impdh2 [mutant phenotype: PMID 12944494]
   part of: GMP salvage [PMID 988789]
   provides input for step 6 (Gmps GMP synthase (glutamine-hydrolyzing) activity) [mutant phenotype: PMID 12944494]

5. IMP dehydrogenase activity, enabled by Impdh1 [direct assay: PMID 31838626]
   part of: GMP salvage [PMID 988789]
   provides input for step 6 (Gmps GMP synthase (glutamine-hydrolyzing) activity) [direct assay: PMID 31838626]

6. GMP synthase (glutamine-hydrolyzing) activity, enabled by Gmps [direct assay: PMID 240826]
   part of: GMP salvage [PMID 6180773]

Gene products: Ada, Gmps, Hprt1, Impdh1, Impdh2, Pnp